One subsystem of iJN678, a genome-scale metabolic model of Synechocystis sp. PCC 6803: 3 reactions and 5 genes.

1. Acetolactate synthase, EC 2.2.1.6
   H+ + 2 Pyruvate -> (S)-2-Acetolactate + CO2  (cytosol)
   Genes: ilvB and ilvG and ilvN

2. Glutamate Decarboxylase, EC 4.1.1.15
   L-Glutamate + H+ -> 4-Aminobutanoate + CO2  (cytosol)
   Genes: gad

3. Succinate-semialdehyde dehydrogenase (NADP), EC 1.2.1.79, 1.2.1.16
   H2O + NADP+ + Succinic semialdehyde <-> 2 H+ + NADPH + Succinate  (cytosol)
   Genes: gabD

Subsystem: C5-Branched dibasic acid metabolism